Pathway: iron-sulfur cluster biosynthesis
Organism: Salmonella agona (strain SL483)

Class: Cofactor biosynthesis

Member: Cysteine desulfurase IscS, gene iscS (SeAg_B2698), UniProt B5F1C0, EC 2.8.1.7
  (sulfur carrier)-H + L-cysteine = (sulfur carrier)-SH + L-alanine [RHEA:43892]
  Cofactors: pyridoxal 5'-phosphate
  Location: Cytoplasm
  Evidence for the pathway: by sequence model
Member: Cysteine desulfuration protein SufE, gene sufE (SeAg_B1797), UniProt B5F7C3
  Location: Cytoplasm
  Function: Participates in cysteine desulfuration mediated by SufS. Cysteine desulfuration mobilizes sulfur from L-cysteine to yield L-alanine and constitutes an essential step in sulfur metabolism for biosynthesis of a variety of sulfur-containing biomolecules. Functions as a sulfur acceptor for SufS, by mediating the direct transfer of the sulfur atom from the S-sulfanylcysteine of SufS, an intermediate product of cysteine desulfuration process.
  Evidence for the pathway: by sequence model
Member: Cysteine desulfurase, gene sufS (SeAg_B1798), UniProt B5F7C4, EC 2.8.1.7, 4.4.1.16
  (sulfur carrier)-H + L-cysteine = (sulfur carrier)-SH + L-alanine [RHEA:43892]
  L-selenocysteine + AH2 = hydrogenselenide + L-alanine + A + H(+) [RHEA:11632]
  Cofactors: pyridoxal 5'-phosphate
  Location: Cytoplasm
  Evidence for the pathway: by sequence model
